PDE8A (Homo sapiens): relations recorded in KEGG
Pathway Commons derived these pairs by rule from the database's reactions. Any PMIDs belong to those reactions, and may not test the pair.

PDE8A catalyses a step that precedes the step catalysed by ACSL4; ACSM5; ACSS2; ADPGK; ASNS; ASS1; CARNS1; FBP1; HLCS; LIPT1; NADSYN1; PPCS; SEPHS1; SLC27A5.